# Isoleucine Biosynthesis (SMP0002430, PW002537)

Organism: Arabidopsis thaliana
Category: Metabolite Pathway / Metabolic

## Steps
1. L-Threonine => Water + (2Z)-2-aminobut-2-enoate + Hydrogen Ion; enzyme: threonine deaminase (OMR1); EC 4.3.1.19
2. (2Z)-2-aminobut-2-enoate => 2-iminobutanoate; spontaneous
3. 2-iminobutanoate + Water + Hydrogen Ion => Ammonium + 2-Ketobutyric acid; spontaneous
4. Hydrogen Ion + Pyruvic acid + 2-Ketobutyric acid => (S)-2-Aceto-2-hydroxybutanoic acid + Carbon dioxide; enzyme: acetohydroxybutanoate synthase / acetolactate synthase, acetolactate synthase / acetohydroxybutanoate synthase 3, acetohydroxybutanoate synthase / acetolactate synthase 2; EC 2.2.1.6
5. (S)-2-Aceto-2-hydroxybutanoic acid + Hydrogen Ion + NADPH => (R) 2,3-Dihydroxy-3-methylvalerate + NADP; enzyme: acetohydroxy acid isomeroreductase
6. (R) 2,3-Dihydroxy-3-methylvalerate => Water + 3-Methyl-2-oxovaleric acid; enzyme: dihydroxy acid dehydratase
7. L-Glutamic acid + 3-Methyl-2-oxovaleric acid => Oxoglutaric acid + L-Isoleucine; enzyme: branched-chain amino-acid aminotransferase
8. 3-Methyl-2-oxovaleric acid <=> 2-Keto-3-methyl-valerate; spontaneous

## Linked pathways
Threonine Metabolism (SMP0002444) via L-Threonine

## Proteins
Threonine dehydratase biosynthetic, chloroplastic (OMR1, Q9ZSS6)

## Metabolites
(2Z)-2-aminobut-2-enoate; (R) 2,3-Dihydroxy-3-methylvalerate; (S)-2-Aceto-2-hydroxybutanoic acid; 2-Keto-3-methyl-valerate; 2-Ketobutyric acid; 2-iminobutanoate; 3-Methyl-2-oxovaleric acid; Ammonium; Carbon dioxide; Hydrogen Ion; L-Glutamic acid; L-Isoleucine; L-Threonine; NADP; NADPH; Oxoglutaric acid; Pyruvic acid; Water

## Description
Isoleucine biosynthesis begins with L-threonine from the threonine biosynthesis pathway. L-threonine interacts with a threonine dehydratase biosynthetic releasing water, a hydrogen ion and (2Z)-2-aminobut-2-enoate. This compound is isomerized into a 2-iminobutanoate which interacts with water and a hydrogen ion spontaneously, resulting in the release of ammonium and 2-ketobutyric acid. This compound reacts with pyruvic acid and hydrogen ion through an acetohydroxybutanoate synthase / acetolactate synthase 2 resulting in carbon dioxide and (S)-2-Aceto-2-hydroxybutanoic acid. The latter compound is reduced by an NADPH driven acetohydroxy acid isomeroreductase releasing NADP and acetohydroxy acid isomeroreductase. The latter compound is dehydrated by a dihydroxy acid dehydratase resulting in 3-methyl-2-oxovaleric acid.This compound reacts in a reversible reaction with L-glutamic acid through a Branched-chain-amino-acid aminotransferase resulting in oxoglutaric acid and L-isoleucine.

## References
PMID 11130713, PMID 27862469, PMID 14593172, PMID 11130714